Relations of Homo sapiens DCLK1 in HumanCyc, through Pathway Commons
The pairs below are inferred automatically from reactions and complexes. Any citations are for those, not for the pair itself.

DCLK1 catalyses a step that follows the step catalysed by OGA [PMID 11788610].